C1R
Organism: Homo sapiens
Protein name: Complement C1r subcomponent

Ligands in cell-cell communication lists:
SERPING1 (Plasma protease C1 inhibitor): listed by NicheNet v2